Nuclear receptor subfamily 2 group F
Organism: Homo sapiens
Source: HGNC, mainclass

Members (3):
1. NR2F1, NR2F2, NR2F6